Organism: Homo sapiens

Regulation collected from pathway and interaction resources:
1. MAP3K3 (Mitogen-activated protein kinase kinase kinase 3) acts on [this gene product] [PhosphoPoint, SPIKE; PMID 14743216, 17145710]
2. E2F6 (Transcription factor E2F6) inhibits [this gene product] [ACSN, SPIKE, Wang; PMID 12909625]
3. Signalling regulators without a cited paper, each inhibits [this gene product]: TFDP1, TFDP2 [Wang]
4. CREB1 (Cyclic AMP-responsive element-binding protein 1) induces transcription of [this gene product] [DoRothEA-A, HTRI, HTRIdb, SIGNOR, TRRUST, DoRothEA confidence A; PMID 17761951]
5. E2F1 (Transcription factor E2F1) induces transcription of [this gene product] [HTRI, HTRIdb, DoRothEA confidence D; PMID 12629508]
6. E2F4 (Transcription factor E2F4) induces transcription of [this gene product] [DoRothEA-A, HTRI, HTRIdb, PAZAR, DoRothEA confidence A; PMID 11799066]
7. MYC (Myc proto-oncogene protein) induces transcription of [this gene product] [DoRothEA-A, HTRI, HTRIdb, RegNetwork, TFactS, TRED, DoRothEA confidence A; PMID 12747840]
8. Binding partners, no direction known: AR [Cui2007, HINT, HPRD, Lit-BM-17, NetPath, SPIKE, Wang; PMID 11854421, 23961993, 21730289, 16713569]; KRT31 [HuRI, IntAct; PMID 25416956, 32296183]; KRTAP10-8 [HuRI, IntAct; PMID 25416956, 32296183]; KRTAP12-3 [HuRI, IntAct; PMID 32296183]; LSM1 [HPRD, SPIKE; PMID 15231747, 16189514]; NOTCH2NLA [HuRI, IntAct; PMID 25416956, 31515488]; PFDN2 [HINT, IntAct, Lit-BM-17; PMID 33961781, 25036637, 14615539]; RELA [IntAct, Lit-BM-17; PMID 17620405]; RPAP3 [HINT, IntAct, Lit-BM-17; PMID 33961781, 25036637, 17643375, 19450687]

Intercellular roles and location: intracellular, transmembrane
NetPath pathways: Androgen receptor (AR)

Target: UXT
Identifier: Q9UBK9
Protein name: Protein UXT